Target: LIN7B
Organism: Homo sapiens
Identifier: Q9HAP6
Protein name: Protein lin-7 homolog B

Regulation collected from pathway and interaction resources:
CASK (Peripheral plasma membrane protein CASK) acts on LIN7B [HINT, HPRD, HuRI, PhosphoPoint; PMID 32707033, 33961781, 11742811]
Binding partners, no direction known: ABCA1 [HPRD, SPIKE; PMID 16192277, 17145710]; ASIC3 [HPRD, Lit-BM-17; PMID 15317815]; BAIAP2 [HPRD, SPIKE; PMID 14596909, 16713569]; LIN7B [HINT, HPRD; PMID 11742811, 14596909]; MPP3 [HINT, HuRI, IntAct; PMID 33961781, 32296183]; MPP7 [HINT, HuRI, IntAct; PMID 33961781, 32296183]; PALS1 [HINT, HuRI, IntAct; PMID 33961781, 32296183]; PALS2 [HINT, HuRI, IntAct; PMID 33961781, 32296183]

Intercellular roles and location: adhesion, cell adhesion, intracellular, plasma membrane, tight junction